A compound

Properties:
  Formula: C9H12
  Exact mass: 120.0939
  Mol weight: 120.19

The compound described above: Mesitylene
KEGG compound C14508
Also called: 1,3,5-Trimethylbenzene

Cross-references:
  CAS: 108-67-8
  PubChem: 17395508
  PDB-CCD: SEZ[PDBj]
  NIKKAJI: J2.424D
